# Wilm's tumor

Organism: Homo sapiens
Source: PhosphoSitePlus disease-associated sites

Proteins with increased modification (1):
- STAT1 (signal transducer and activator of transcription 1): S727-p increased; PMID 16799645

Proteins with other changes (1):
- CTNNB1 (catenin beta 1): S45-p deletion of site (Observed frequent mutations of S45 of beta-catenin in Wilm's tumors.); PMID 12239584
